perfluorooctanesulfonamide
Mus musculus, Comparative Toxicogenomics Database, MeSH C063900

Perfluorooctanesulfonamide results in increased activity of protein:
- Ppara (PMID 15071170)
